Organism: Homo sapiens
Source: Surfaceome, subclasses

Members (11):
BOC, CDON, DCC, IGDCC3, IGDCC4, NEO1, PRTG, UNC5A, UNC5B, UNC5C, UNC5D

Category: IG;NetrinR